A lipid-related gene of Rattus norvegicus (LIPID MAPS Proteome Database).

Summary: DNA binding protein containing Cys-Cys zinc finger motifs [RGD, Feb 2006]
Reactome pathways: SLC-mediated transmembrane transport; Transmembrane transport of small molecules; Transport of organic anions; Transport of vitamins, nucleosides, and related molecules
GO function: prostaglandin transmembrane transporter activity (IEA)
GO component: membrane (IEA)
Domains: Kazal domain; Major facilitator superfamily domain; Organic anion transporter polypeptide OATP

Name of this entry: Slco2a1, solute carrier organic anion transporter family, member 2a1 (Rattus norvegicus).